MNXR143810: UDP-alpha-D-glucose:phloretin 2'-O-D-glucosyltransferase

Reaction: UDP + phlorizin + H(+) = UDP-alpha-D-glucose + phloretin
Mass and charge balanced.
Compounds:
- UDP (MNXM1102128; chebi:58223), C9H11N2O12P2, charge -3, SMILES O=C1C=CN([C@@H]2O[C@H](COP(=O)([O-])OP(=O)([O-])[O-])[C@@H](O)[C@H]2O)C(=O)N1
- phlorizin (MNXM12641; chebi:8113), C21H24O10, charge 0, SMILES O=C(CCC1=CC=C(O)C=C1)C1=C(O)C=C(O)C=C1O[C@@H]1O[C@H](CO)[C@@H](O)[C@H](O)[C@H]1O
- H(+) (MNXM1; mnx:PROTON), H, charge 1, SMILES [H+]
- UDP-alpha-D-glucose (MNXM1364019; chebi:58885), C15H22N2O17P2, charge -2, SMILES O=C1C=CN([C@@H]2O[C@H](COP(=O)([O-])OP(=O)([O-])O[C@H]3O[C@H](CO)[C@@H](O)[C@H](O)[C@H]3O)[C@@H](O)[C@H]2O)C(=O)N1
- phloretin (MNXM3336; chebi:17276), C15H14O5, charge 0, SMILES O=C(CCC1=CC=C(O)C=C1)C1=C(O)C=C(O)C=C1O
EC numbers: 2.4.1.357 (phlorizin synthase)

The same reaction in each source database:
- KEGG R12088 (UDP-alpha-D-glucose:phloretin 2'-O-D-glucosyltransferase): UDP-glucose + Phloretin <=> UDP + Phlorizin
- MetaCyc RXN-11465: UDP-alpha-D-glucose + phloretin => phlorizin + UDP
- Rhea 51576: phloretin + UDP-alpha-D-glucose = phlorizin + UDP + H(+)
- ModelSEED rxn21848 (RXN-11465.c): Phloretin + UDP-GLUCOSE = UDP + Phlorizin
- ModelSEED rxn37075 (RXN-11465.c.metaexp.CPD-12575): UDP-glucose + Phloretin = UDP + Phlorizin
